Dpp6 (MGI:MGI:94921)
Organism: Mus musculus
Type: Gene Ontology causal activity model

Annotated activities:
- Dpp6 acts causally upstream of or within regulation of membrane potential (occurs in hippocampus CA1; occurs in CNS neuron (sensu Vertebrata)) [PMID 21943606]
- Dpp6 acts causally upstream of or within neuronal action potential (occurs in cerebellar granule cell) [PMID 20573902]
- Dpp6 acts causally upstream of or within regulation of potassium ion transmembrane transport [PMID 24225951]
- Dpp6 acts causally upstream of or within positive regulation of potassium ion transmembrane transport (occurs in CNS neuron (sensu Vertebrata) (part of hippocampus CA1)) [PMID 21943606]
- Dpp6 acts causally upstream of or within regulation of membrane potential [PMID 20573902]
- Dpp6 acts causally upstream of or within regulation of potassium ion transport [PMID 20573902]
- Dpp6 has protein binding; input Prnd [PMID 24225951]
- Dpp6 has protein binding; input Prnp [PMID 24225951]
Other statements:
- Dpp6 (located in membrane) [PMID 24225951]